Pathway: GMP biosynthesis
Organism: Polynucleobacter asymbioticus (strain DSM 18221 / CIP 109841 / QLW-P1DMWA-1) (Polynucleobacter necessarius subsp. asymbioticus)

Class: Purine metabolism

Sub-pathway: GMP from XMP (L-Gln route)
Step 1 of 1: GMP synthase [glutamine-hydrolyzing], gene guaA (Pnuc_1422), UniProt A4SYS2, EC 6.3.5.2
  XMP + L-glutamine + ATP + H2O = GMP + L-glutamate + AMP + diphosphate + 2 H(+) [RHEA:11680]
  Function: Catalyzes the synthesis of GMP from XMP.
  Evidence for the pathway: by sequence model
